MNXR155777: reaction in the MetaNetX namespace

Reaction: D-glucono-1,5-lactone (MNXM1092856) + ubiquinone-8 (MNXM1368798) = D-glucose (MNXM1364061) + ubiquinol-8 (MNXM191)
Not balanced or not checked.

The same reaction in each source database:
- BiGG DGUO: 4 H+ + Ubiquinone-8 + D-glucono-1,5-lactone = D-Glucose + Ubiquinol-8
